iIS312: Pentose Phosphate Pathway
Organism: Trypanosoma cruzi Dm28c
20 reactions and 15 genes.

- ATP C10H12N5O13P3 + Deoxyribose C5H10O4 -> 2-Deoxy-D-ribose 5-phosphate + ADP C10H12N5O10P2 + H+ in the peroxisome/glyoxysome. Deoxyribokinase,glycosomal, encoded by TCDM_01953.
- 2-Deoxy-D-ribose 5-phosphate <-> Acetaldehyde + Glyceraldehyde 3-phosphate in the peroxisome/glyoxysome. Deoxyribose-phosphatealdolase,glycosomal, no gene assigned.
- Alpha-D-Ribose 5-phosphate + D-Xylulose 5-phosphate <-> Glyceraldehyde 3-phosphate + Sedoheptulose 7-phosphate in the peroxisome/glyoxysome. Transketolase,glycosomal, encoded by TCDM_07253.
- D-Erythrose 4-phosphate + D-Xylulose 5-phosphate <-> D-Fructose 6-phosphate + Glyceraldehyde 3-phosphate in the peroxisome/glyoxysome. Transketolase,glycosomal, encoded by TCDM_07253.
- ATP C10H12N5O13P3 + D-Ribose <-> ADP C10H12N5O10P2 + H+ + Alpha-D-Ribose 5-phosphate in the peroxisome/glyoxysome. Ribokinase,glycosomal, encoded by TCDM_01953.
- Alpha-D-Ribose 5-phosphate <-> D-Ribulose 5-phosphate in the peroxisome/glyoxysome. Ribose-5-phosphateisomerase,glycosomal, encoded by TCDM_14453.
- D-Ribulose 5-phosphate <-> D-Xylulose 5-phosphate in the peroxisome/glyoxysome. Ribulose5-phosphate3-epimerase,glycosomal, encoded by TCDM_06074.
- Alpha-D-Ribose 1-phosphate <-> Alpha-D-Ribose 5-phosphate in the cytosol. Phosphopentomutase (EC 5.4.2.7, 5.4.2.2), encoded by TCDM_02490 or TCDM_14025.
- ATP C10H12N5O13P3 + Alpha-D-Ribose 5-phosphate <-> AMP C10H12N5O7P + H+ + 5-Phospho-alpha-D-ribose 1-diphosphate in the cytosol. Phosphoribosylpyrophosphate synthetase (EC 2.7.6.1), encoded by TCDM_01624 or TCDM_02935 or TCDM_04347 or TCDM_07491.
- Alpha-D-Ribose 5-phosphate + D-Xylulose 5-phosphate <-> Glyceraldehyde 3-phosphate + Sedoheptulose 7-phosphate in the cytosol. Transketolase (EC 2.2.1.1), encoded by TCDM_07253.
- Glyceraldehyde 3-phosphate + Sedoheptulose 7-phosphate <-> D-Erythrose 4-phosphate + D-Fructose 6-phosphate in the cytosol. Transaldolase (EC 2.2.1.2), encoded by TCDM_08056.
- D-Erythrose 4-phosphate + D-Xylulose 5-phosphate <-> D-Fructose 6-phosphate + Glyceraldehyde 3-phosphate in the cytosol. Transketolase (EC 2.2.1.1), encoded by TCDM_07253.
- Alpha-D-Ribose 5-phosphate <-> D-Ribulose 5-phosphate in the cytosol. Ribose-5-phosphate isomerase (EC 5.3.1.6), encoded by TCDM_14453.
- D-Ribulose 5-phosphate <-> D-Xylulose 5-phosphate in the cytosol. Ribulose 5-phosphate 3-epimerase (EC 5.1.3.1), encoded by TCDM_00120.
- Beta D glucose 6 phosphate C6H11O9P + NADP+ -> 6-phospho-D-glucono-1,5-lactone + H+ + NADPH in the cytosol. Beta-D-Glucose-6-phosphate NADP+ 1-oxoreductase (EC 1.1.1.363, 1.1.1.49), encoded by TCDM_11676.
- 6-phospho-D-glucono-1,5-lactone + H2O -> 6-Phospho-D-gluconate + H+ in the cytosol. 6-phosphogluconolactonase (EC 3.1.1.31), encoded by TCDM_11574.
- 6-Phospho-D-gluconate + NADP+ -> CO2 + NADPH + D-Ribulose 5-phosphate in the cytosol. Phosphogluconate dehydrogenase (EC 1.1.1.44, 1.1.1.351), encoded by TCDM_00158.
- Beta D glucose 6 phosphate C6H11O9P + NADP+ -> 6-phospho-D-glucono-1,5-lactone + H+ + NADPH in the peroxisome/glyoxysome. Glucose-6-phosphatedehydrogenase,glycosomal, encoded by TCDM_11676.
- 6-phospho-D-glucono-1,5-lactone + H2O -> 6-Phospho-D-gluconate + H+ in the peroxisome/glyoxysome. 6-phosphogluconolactonase,glycosomal, encoded by TCDM_11574.
- ATP C10H12N5O13P3 + D Gluconate C6H11O7 <-> 6-Phospho-D-gluconate + ADP C10H12N5O10P2 + H+ in the peroxisome/glyoxysome. Gluconatekinase,glycosomal, no gene assigned.